An enzyme

The enzyme described above: Deleted entry
EC 3.2.1.79
Class: Hydrolases > Glycosylases > Glycosidases, i.e. enzymes that hydrolyse O- and S-glycosyl compounds

[Comment]
Deleted entry: alpha-L-arabinofuranoside hydrolase. Now included with EC 3.2.1.55 alpha-N-arabinofuranosidase

[History]
EC 3.2.1.79 created 1972, deleted 1976
